Recon3D flux-consistent model: Fatty acid oxidation (part 1 of 8)
Organism: Homo sapiens
961 reactions and 90 genes.

1. Aldehyde Dehydrogenase (Pristanal, NAD) (ALDD21)
   Water + Nicotinamide Adenine Dinucleotide + Pristanal → 2 Proton + Nicotinamide Adenine Dinucleotide - Reduced + Pristanic Acid  (cytosol)
   Genes: ALDH3A2
   Evidence: PMID 11591435, 8528251

2. Fatty-Acid- Coenzyme A Ligase (FACOAL191), EC 6.2.1.3
   Adenosine Triphosphate + Coenzyme A + Pristanic Acid → Adenosine Monophosphate + Diphosphate + Pristanoyl Coenzyme A  (cytosol)
   Genes: SLC27A2
   Evidence: PMID 11591435
   Note: current models suggest COAL activity occurs on outer peroxisomal membrane NJ

3. Carnitine O-Acetyltransferase, Endolasmic Reticulum (CSNATer), EC 2.3.1.7
   Acetyl Coenzyme A + L-Carnitine ⇌ Coenzyme A + O-Acetylcarnitine  (endoplasmic reticulum)
   Genes: CRAT
   Evidence: PMID 11257506, 3759988

4. Carnitine O-Aceyltransferase, Mitochondrial (CSNATm), EC 2.3.1.7
   Coenzyme A + O-Acetylcarnitine ⇌ Acetyl Coenzyme A + L-Carnitine  (mitochondrion)
   Genes: CRAT
   Evidence: PMID 3759988

5. Acetyl Coenzyme A Carboxylase, Beta Isoform (ACCOACm), EC 6.4.1.2
   Acetyl Coenzyme A + Adenosine Triphosphate + Bicarbonate → Proton + Adenosine Diphosphate + Orthophosphate + Malonyl Coenzyme A  (mitochondrion)
   Genes: ACACB
   Evidence: PMID 10677481
   Note: TDV (9/14/2004)

6. Malonyl Coenzyme A Decarboxylase, Mitochondrial (MCDm), EC 4.1.1.9
   Proton + Malonyl Coenzyme A → Carbon Dioxide + Acetyl Coenzyme A  (mitochondrion)
   Genes: MLYCD
   Evidence: PMID 12123667, 12955715
   Note: TDV (9/14/2004) added "m" to denote compartmentalization - NCD

7. Octanoyl Coenzyme A:Acetyl Coenzyme A C-Acyltransferase (r0634), EC 2.3.1.16
   Acetyl Coenzyme A + Octanoyl Coenzyme A (N-C8:0 Coenzyme A) ⇌ Coenzyme A + 3-Oxodecanoyl Coenzyme A  (mitochondrion)
   Genes: (ACAA2 and HADHB) or (HADHB and ACAA1)
   Evidence: PMID 1121274, 1679347, 3194209, 6378901, 8241273

8. (S)-Hydroxydecanoyl Coenzyme A:NAD+ Oxidoreductase (r0726), EC 1.1.1.35
   Nicotinamide Adenine Dinucleotide + (S)-3-Hydroxydecanoyl Coenzyme A ⇌ Proton + Nicotinamide Adenine Dinucleotide - Reduced + 3-Oxodecanoyl Coenzyme A  (mitochondrion)
   Genes: HADHA and EHHADH and HADH
   Evidence: PMID 10231530, 10329704, 1550553, 1651711, 7150615, 8188243, 8687463, 9553139

9. Decanoyl Coenzyme A:Acetyl Coenzyme A C-Acyltransferase (r0724), EC 2.3.1.16
   Acetyl Coenzyme A + Decanoyl Coenzyme A (N-C10:0 Coenzyme A) ⇌ Coenzyme A + 3-Oxododecanoyl Coenzyme A  (mitochondrion)
   Genes: (ACAA2 and HADHB) or (HADHB and ACAA1)
   Evidence: PMID 1121274, 1679347, 3194209, 6378901, 8241273

10. (S)-3-Hydroxydodecanoyl Coenzyme A:NAD+ Oxidoreductase (r0722), EC 1.1.1.35
   Nicotinamide Adenine Dinucleotide + (S)-3-Hydroxydodecanoyl Coenzyme A ⇌ Proton + Nicotinamide Adenine Dinucleotide - Reduced + 3-Oxododecanoyl Coenzyme A  (mitochondrion)
   Genes: HADHA and EHHADH and HADH
   Evidence: PMID 10231530, 10329704, 1550553, 1651711, 7150615, 8188243, 8687463, 9553139

11. Acetyl Coenzyme A C-Acyltransferase (RE1531M), EC 2.3.1.16
   Coenzyme A + 3-Oxolinoleoyl Coenzyme A ⇌ Acetyl Coenzyme A + Cis,Cis-Palmito-7,10-Dienoyl Coenzyme A  (mitochondrion)
   Genes: ACAA2 or HADHB or HADHA
   Evidence: PMID 10407780, 7923814, 9568246, 9920399

12. RE1517M, EC 1.3.99.13
   Flavin Adenine Dinucleotide Oxidized + Cis,Cis-Palmito-7,10-Dienoyl Coenzyme A ⇌ Flavin Adenine Dinucleotide Reduced + Trans,Cis,Cis-2,7,10-Hexadecatrienoyl Coenzyme A  (mitochondrion)
   Genes: ACADL or ACOX1
   Evidence: PMID 10407780, 11356167, 8973539

13. Enoyl Coenzyme A Hydratase (RE1522M), EC 4.2.1.17
   Water + Trans,Cis,Cis-2,7,10-Hexadecatrienoyl Coenzyme A ⇌ (3S)-3-Hydroxy-Cis,Cis-Palmito-7,10-Dienoyl Coenzyme A  (mitochondrion)
   Genes: ECHS1 or HADHA or EHHADH or HADHB
   Evidence: PMID 10407780, 7775433, 7923814, 9568246, 9920399

14. 3-Hydroxyacyl Coenzyme A Dehydrogenase (RE1525M), EC 1.1.1.35
   Nicotinamide Adenine Dinucleotide + (3S)-3-Hydroxy-Cis,Cis-Palmito-7,10-Dienoyl Coenzyme A ⇌ Proton + Nicotinamide Adenine Dinucleotide - Reduced + 3-Oxo-Cis,Cis-7,10-Hexadecadienoyl Coenzyme A  (mitochondrion)
   Genes: HSD17B4 or EHHADH or HADH or HSD17B10
   Evidence: PMID 10407780, 7775433

15. Acetyl Coenzyme A C-Acyltransferase (RE1532M), EC 2.3.1.16
   Coenzyme A + 3-Oxo-Cis,Cis-7,10-Hexadecadienoyl Coenzyme A ⇌ Acetyl Coenzyme A + Cis,Cis-Myristo-5,8-Dienoyl Coenzyme A  (mitochondrion)
   Genes: ACAA2 or HADHB or HADHA
   Evidence: PMID 10407780, 7775433, 7923814, 9568246, 9920399

16. RE1518M, EC 1.3.99.13
   Flavin Adenine Dinucleotide Oxidized + Cis,Cis-Myristo-5,8-Dienoyl Coenzyme A ⇌ Flavin Adenine Dinucleotide Reduced + Trans-2-Cis,Cis-5,8-Tetradecatrienoyl Coenzyme A  (mitochondrion)
   Genes: ACADL or ACOX1
   Evidence: PMID 10407780, 11356167, 8973539

17. Enoyl Coenzyme A Hydratase (RE1521M), EC 4.2.1.17
   Water + Trans-2-Cis,Cis-5,8-Tetradecatrienoyl Coenzyme A ⇌ 3(S)-Hydroxy-5Z,8Z-Tetradecadienoyl Coenzyme A  (mitochondrion)
   Genes: ECHS1 or HADHA or EHHADH or HADHB
   Evidence: PMID 10407780, 7923814, 9568246, 9920399

18. 3-Hydroxyacyl Coenzyme A Dehydrogenase (RE1526M), EC 1.1.1.35
   Nicotinamide Adenine Dinucleotide + 3(S)-Hydroxy-5Z,8Z-Tetradecadienoyl Coenzyme A ⇌ Proton + Nicotinamide Adenine Dinucleotide - Reduced + 3-Oxo-Cis,Cis-5,8-Tetradecadienoyl Coenzyme A  (mitochondrion)
   Genes: HSD17B4 or EHHADH or HADH or HSD17B10
   Evidence: PMID 11451959

19. Acetyl Coenzyme A C-Acyltransferase (RE1533M), EC 2.3.1.16
   Coenzyme A + 3-Oxo-Cis,Cis-5,8-Tetradecadienoyl Coenzyme A ⇌ Acetyl Coenzyme A + Cis,Cis-3,6-Dodecadienoyl Coenzyme A  (mitochondrion)
   Genes: ACAA2 or HADHB or HADHA
   Evidence: PMID 10407780, 7923814, 9568246, 9920399

20. Dodecenoyl Coenzyme A Isomerase (RE1573M), EC 5.3.3.8
   Cis,Cis-3,6-Dodecadienoyl Coenzyme A ⇌ Trans,Cis-Lauro-2,6-Dienoyl Coenzyme A  (mitochondrion)
   Genes: ECI1 or ECI2 or EHHADH
   Evidence: PMID 10407780

21. Enoyl Coenzyme A Hydratase (RE1520M), EC 4.2.1.17
   Water + Trans,Cis-Lauro-2,6-Dienoyl Coenzyme A ⇌ (3S)-3-Hydroxydodec-Cis-6-Enoyl Coenzyme A  (mitochondrion)
   Genes: ECHS1 or HADHA or EHHADH or HADHB
   Evidence: PMID 10407780, 7923814, 9568246, 9920399

22. 3-Hydroxyacyl Coenzyme A Dehydrogenase (RE1527M), EC 1.1.1.35
   Nicotinamide Adenine Dinucleotide + (3S)-3-Hydroxydodec-Cis-6-Enoyl Coenzyme A ⇌ Proton + Nicotinamide Adenine Dinucleotide - Reduced + 3-Oxolaur-6-Cis-Enoyl Coenzyme A  (mitochondrion)
   Genes: HSD17B4 or EHHADH or HADH or HSD17B10
   Evidence: PMID 11451959

23. Acetyl Coenzyme A C-Acyltransferase (RE1534M), EC 2.3.1.16
   Coenzyme A + 3-Oxolaur-6-Cis-Enoyl Coenzyme A ⇌ Acetyl Coenzyme A + 4-Decenoyl Coenzyme A  (mitochondrion)
   Genes: ACAA2 or HADHB or HADHA
   Evidence: PMID 10407780, 7923814, 9568246, 9920399

24. Acetyl Coenzyme A C-Acyltransferase (RE3006M), EC 2.3.1.16
   Coenzyme A + 3-Oxo-Cis-8-Tetradecenoyl Coenzyme A ⇌ Acetyl Coenzyme A + Cis-6-Dodecenoyl Coenzyme A  (mitochondrion)
   Genes: ACAA2 or HADHB or HADHA
   Evidence: PMID 10407780, 7775433

25. Acyl Coenzyme A Oxidase (RE3624M), EC 1.3.3.6
   Oxygen + Cis-6-Dodecenoyl Coenzyme A → Hydrogen Peroxide + Trans,Cis-Lauro-2,6-Dienoyl Coenzyme A  (mitochondrion)
   Genes: ACOX1
   Evidence: PMID 11356164, 7775433

26. Acetyl Coenzyme A C-Acyltransferase (RE3189M), EC 2.3.1.16
   Coenzyme A + 3-Oxo-4(R),8-Dimethyl-Nonanoyl Coenzyme A ⇌ Acetyl Coenzyme A + 2(R),6-Dimethyl-Heptanoyl Coenzyme A  (mitochondrion)
   Genes: ACAA2 or HADHB or HADHA
   Evidence: PMID 10407780, 9469587, 9819701

27. Alpha-Methylacyl Coenzyme A Racemase (RE3195M), EC 5.1.99.4
   2(S),6-Dimethyl-Heptanoyl Coenzyme A ⇌ 2(R),6-Dimethyl-Heptanoyl Coenzyme A  (mitochondrion)
   Genes: AMACR
   Evidence: PMID 10407780, 9469587, 9819701

28. Acetyl Coenzyme A C-Acyltransferase (RE3191M), EC 2.3.1.16
   Coenzyme A + 3-Oxo-4-Methyl-Pentanoyl Coenzyme A ⇌ Acetyl Coenzyme A + Isobutyryl Coenzyme A  (mitochondrion)
   Genes: ACAA2 or HADHB or HADHA
   Evidence: PMID 10407780, 9469587, 9819701

29. Acyl Coenzyme A Oxidase (RE3626M), EC 1.3.3.6
   Oxygen + 4-Decenoyl Coenzyme A → Hydrogen Peroxide + 2,4-Decadienoyl Coenzyme A  (mitochondrion)
   Genes: ACOX1
   Evidence: PMID 11356164, 7775433

30. Reduction (C10:2->C10:1), Mitochondrial (FAOXC102C101m)
   Proton + Nicotinamide Adenine Dinucleotide Phosphate - Reduced + 2,4-Decadienoyl Coenzyme A → Nicotinamide Adenine Dinucleotide Phosphate + 3-Decenoyl Coenzyme A  (mitochondrion)
   Genes: DECR1
   Evidence: PMID 7818482
   Note: 2,4-dienoyl coA reductase catalyzes this reaction in mitochondria.

31. Dodecenoyl Coenzyme A Isomerase (RE3628M), EC 5.3.3.8
   Trans-Dec-2-Enoyl Coenzyme A ⇌ 3-Decenoyl Coenzyme A  (mitochondrion)
   Genes: ECI1 or ECI2 or EHHADH
   Evidence: PMID 11356164, 7775433

32. 2, 4-Dienoyl Coenzyme A Reductase (NADPH) (HMR_3296), EC 1.3.1.34
   Proton + Nicotinamide Adenine Dinucleotide - Reduced + 2,4-Decadienoyl Coenzyme A → Nicotinamide Adenine Dinucleotide + 3-Decenoyl Coenzyme A  (mitochondrion)
   Genes: DECR1 or DECR2
   Evidence: PMID 7775433, 11356164

33. Fatty Acid Beta Oxidation (C10:1->C10:2), Mitochondrial (FAOXC101C102m)
   Flavin Adenine Dinucleotide Oxidized + 4-Decenoyl Coenzyme A → Flavin Adenine Dinucleotide Reduced + 2,4-Decadienoyl Coenzyme A  (mitochondrion)
   Genes: ACOX1 or ACADM
   Evidence: PMID 15337167
   Note: acyl coA dehydrogenase enzyme catalyzes this reaction in  mitochondria.first step of beta oxidation

34. Dodecenoyl Coenzyme A Isomerase (RE2999M), EC 5.3.3.8
   Trans-2-Cis,Cis-5,8-Tetradecatrienoyl Coenzyme A ⇌ (3E,5Z,8Z)-Tetradecatrienoyl Coenzyme A  (mitochondrion)
   Genes: ECI1 or ECI2 or EHHADH
   Evidence: PMID 10407780, 7775433

35. RE3000M, EC 2.3.1.16
   (3E,5Z,8Z)-Tetradecatrienoyl Coenzyme A ⇌ Trans-2-Cis,Cis-4,8-Tetradecatrienoyl Coenzyme A  (mitochondrion)
   Genes: ECH1
   Evidence: PMID 10407780, 7775433

36. 2,4-Dienoyl Coenzyme A Reductase (NADPH) (RE3001M), EC 1.3.1.34
   Proton + Nicotinamide Adenine Dinucleotide Phosphate - Reduced + Trans-2-Cis,Cis-4,8-Tetradecatrienoyl Coenzyme A ⇌ Nicotinamide Adenine Dinucleotide Phosphate + Trans-3-Cis-8-Tetradecadienoyl Coenzyme A  (mitochondrion)
   Genes: DECR1
   Evidence: PMID 10407780, 7775433

37. Dodecenoyl Coenzyme A Isomerase (RE3003M), EC 5.3.3.8
   Trans-2-Cis-8-Tetradecadienoyl Coenzyme A ⇌ Trans-3-Cis-8-Tetradecadienoyl Coenzyme A  (mitochondrion)
   Genes: ECI1 or ECI2 or EHHADH
   Evidence: PMID 10407780, 7775433

38. Acyl Coenzyme A Oxidase (RE2998M), EC 1.3.3.6
   Oxygen + Cis,Cis-Myristo-5,8-Dienoyl Coenzyme A → Hydrogen Peroxide + Trans-2-Cis,Cis-5,8-Tetradecatrienoyl Coenzyme A  (mitochondrion)
   Genes: ACOX1
   Evidence: PMID 10407780, 7775433

39. Dodecenoyl Coenzyme A Isomerase (RE2992M), EC 5.3.3.8
   3Z,7Z,10Z-Hexadecatrienoyl Coenzyme A ⇌ Trans,Cis,Cis-2,7,10-Hexadecatrienoyl Coenzyme A  (mitochondrion)
   Genes: ECI1 or ECI2 or EHHADH
   Evidence: PMID 10407780, 7775433

40. Palmitoyl Coenzyme A:L-Carnitine O-Palmitoyltransferase (r0432), EC 2.3.1.21
   Proton + Malonyl Coenzyme A + L-Carnitine ⇌ Coenzyme A + Malonyl-Carnitin  (mitochondrion)
   Genes: CPT1A and CPT2
   Evidence: PMID 1735445, 1988962, 2355017, 6361812, 7892212

41. Carnitine Transferase (ADRNCPT2), EC 2.3.1.21
   Coenzyme A + Ocosatetraenoylcarnitine ⇌ Adrenoyl Coenzyme A + L-Carnitine  (mitochondrion)
   Genes: CPT2

42. Beta Oxidation of Long Chain Fatty Acid (FAOXC2242046m), EC 4.2.1.74
   Water + Nicotinamide Adenine Dinucleotide + Coenzyme A + Flavin Adenine Dinucleotide Oxidized + Adrenoyl Coenzyme A → Proton + Nicotinamide Adenine Dinucleotide - Reduced + Acetyl Coenzyme A + Flavin Adenine Dinucleotide Reduced + Arachidonoyl Coenzyme A  (mitochondrion)
   Genes: ACADM or ACADS
   Note: _1 round beta ox peroxisomal (very long chain FA) c22:4,n-6 -> c20:4, n-6 - final '6' in abbreviation indicates omega6 FA 4 step FAO lumped for 2 rounds  also includes EC 1.1.1.35, 1.1.1.211, 1.3.3.6, 4.2.1.17, 4.2.1.74 NJ

43. Arachidonic Acid Transport into the Mitochondria (C204CPT2), EC 2.3.1.21
   Coenzyme A + C20:4 Carnitine ⇌ L-Carnitine + Arachidonoyl Coenzyme A  (mitochondrion)
   Genes: CPT2
   Evidence: PMID 1528846, 1988962
   Note: TDV C20:4 transport

44. Beta Oxidation of Long Chain Fatty Acid (FAOXC204), EC 1.3.99.3
   9 Water + 9 Nicotinamide Adenine Dinucleotide + 9 Coenzyme A + 5 Flavin Adenine Dinucleotide Oxidized + Arachidonoyl Coenzyme A → 9 Proton + 9 Nicotinamide Adenine Dinucleotide - Reduced + 10 Acetyl Coenzyme A + 5 Flavin Adenine Dinucleotide Reduced  (mitochondrion)
   Genes: ACADS or ACADS or ACADM or ACADM
   Evidence: PMID 2565344, 3035565
   Note: TV Other enzymes: 1.3.3.6, 4.2.1.74, 4.2.1.17, 1.1.1.35, 1.1.1.211

45. Acyl Coenzyme A Oxidase (RE2985M), EC 1.3.3.6
   Oxygen + Arachidonoyl Coenzyme A → Hydrogen Peroxide + 2-Trans-Cis,Cis,Cis,Cis-4,8,11,14-Eicosapentaenoyl Coenzyme A  (mitochondrion)
   Genes: ACOX1
   Evidence: PMID 10407780, 7775433

46. Carnitine Transferase (ARACHCPT2), EC 1.1.1.21
   Coenzyme A + Eicosanoylcarnitine ⇌ L-Carnitine + Arachidoyl Coenzyme A  (mitochondrion)
   Genes: CPT2

47. Beta Oxidation of Long Chain Fatty Acid (FAOXC200180m), EC 4.2.1.74
   Water + Nicotinamide Adenine Dinucleotide + Coenzyme A + Flavin Adenine Dinucleotide Oxidized + Arachidoyl Coenzyme A → Proton + Nicotinamide Adenine Dinucleotide - Reduced + Acetyl Coenzyme A + Flavin Adenine Dinucleotide Reduced + Stearoyl Coenzyme A (N-C18:0 Coenzyme A)  (mitochondrion)
   Genes: ACADS or ACADM
   Note: c20:0 -> c18:0 4 step FAO lumped also includes EC 1.1.1.35, 1.1.1.211, 1.3.3.6, 4.2.1.17, 4.2.1.74 NJ

48. Carnitine O-Stearoyl Transferase (C180CPT2), EC 2.3.1.21
   Coenzyme A + O-Octadecanoyl-R-Carnitine ⇌ L-Carnitine + Stearoyl Coenzyme A (N-C18:0 Coenzyme A)  (mitochondrion)
   Genes: CPT2
   Evidence: PMID 1528846, 1988962

49. C160 Transport into the Mitochondria (C160CPT2), EC 2.3.1.21
   Coenzyme A + L-Palmitoylcarnitine ⇌ L-Carnitine + Palmitoyl Coenzyme A (N-C16:0 Coenzyme A)  (mitochondrion)
   Genes: CPT2 or CPT1A
   Evidence: PMID 1528846, 1988962

50. Transport of Hexadecenoyl Coenzyme A into Mitochondrial Matrix (C161CPT2), EC 2.3.1.21
   Coenzyme A + Palmitoleoyl-Carnitine ⇌ L-Carnitine + Palmitoleyl Coenzyme A  (mitochondrion)
   Genes: CPT2

51. C161 Transport into the Mitochondria (C161CPT22), EC 2.3.1.21
   Coenzyme A + Trans-Hexadec-2-Enoyl Carnitine ⇌ L-Carnitine + Trans-Hexadec-2-Enoyl Coenzyme A  (mitochondrion)
   Genes: CPT2

52. Transport of Octadecenoyl Coenzyme A into Mitochondrial Matrix (C181CPT2), EC 2.3.1.21
   Coenzyme A + L-Oleoylcarnitine ⇌ L-Carnitine + Octadecenoyl Coenzyme A (N-C18:1 Coenzyme A)  (mitochondrion)
   Genes: CPT2
   Evidence: PMID 1528846, 1988962

53. C226 Transport into the Mitochondria (C226CPT2)
   Coenzyme A + Docosahexaenoylcarnitine ⇌ L-Carnitine + Cervonyl Coenzyme A  (mitochondrion)
   Genes: CPT2
   Evidence: PMID 11274214, 1528846, 1988962

54. Beta Oxidation of Long Chain Fatty Acid (FAOXC226), EC 1.3.99.3
   10 Water + 10 Nicotinamide Adenine Dinucleotide + 10 Coenzyme A + 4 Flavin Adenine Dinucleotide Oxidized + Cervonyl Coenzyme A → 10 Proton + 10 Nicotinamide Adenine Dinucleotide - Reduced + 11 Acetyl Coenzyme A + 4 Flavin Adenine Dinucleotide Reduced  (mitochondrion)
   Genes: ACADS or ACADM
   Evidence: PMID 2565344, 3035565
   Note: TV Other enzymes: 1.3.3.6, 4.2.1.74, 4.2.1.17, 1.1.1.35, 1.1.1.211

55. Beta Oxidation of Long Chain Fatty Acid (FAOXC226205m), EC 4.2.1.74
   Water + Nicotinamide Adenine Dinucleotide + Coenzyme A + Cervonyl Coenzyme A → Proton + Nicotinamide Adenine Dinucleotide - Reduced + Acetyl Coenzyme A + Eicosa-5,8,11,14,17-All-Cis-Pentaenoyl Coenzyme A  (mitochondrion)
   Genes: ACADS or ACADM
   Evidence: PMID 2565344, 3035565
   Note: _1 round of beta-oxidation, loses degree of desat, so no fad peroxisomal (very long chain FA) c22:6,n-3 -> c20:5, n-3 4 step FAO lumped also includes EC 1.1.1.35, 1.1.1.211, 1.3.3.6, 4.2.1.17, 4.2.1.74 NJ

56. Beta Oxidation of Fatty Acid (FAOXC2051843m), EC 4.2.1.74
   Water + Nicotinamide Adenine Dinucleotide + Coenzyme A + Eicosa-5,8,11,14,17-All-Cis-Pentaenoyl Coenzyme A → Proton + Nicotinamide Adenine Dinucleotide - Reduced + Acetyl Coenzyme A + Stearidonoyl Coenzyme A  (mitochondrion)
   Genes: ACADM or ACADS
   Note: _1 round beta ox, 1 degree loss of sat -> no fad oxidation peroxisomal (very long chain FA) c20:5,n-3 -> c18:4, n-3 - final '3' in abbreviation indicates omega3 FA 4 step FAO lumped for 2 rounds  also includes EC 1.1.1.35, 1.1.1.211, 1.3.3.6, 4.2.1.17, 4.2.1.74 NJ

57. Beta Oxidation of Fatty Acid (FAOXC18480m), EC 4.2.1.74
   5 Water + 5 Nicotinamide Adenine Dinucleotide + 5 Coenzyme A + Flavin Adenine Dinucleotide Oxidized + Stearidonoyl Coenzyme A → 5 Proton + 5 Nicotinamide Adenine Dinucleotide - Reduced + 5 Acetyl Coenzyme A + Flavin Adenine Dinucleotide Reduced + Octanoyl Coenzyme A (N-C8:0 Coenzyme A)  (mitochondrion)
   Genes: ACADM or ACADS
   Note: _5 rounds of beta ox, 4 degrees loss of saturation -> only 1 fad oxidized to fadh2 peroxisomal (very long chain FA) c18:4,n-6 -> c8:0, 4 step FAO lumped for 2 rounds  also includes EC 1.1.1.35, 1.1.1.211, 1.3.3.6, 4.2.1.17, 4.2.1.74 NJ

58. Beta Oxidation of Med/Long Chain Fatty Acid (FAOXC80), EC 1.3.99.3
   3 Water + 3 Nicotinamide Adenine Dinucleotide + 3 Coenzyme A + 3 Flavin Adenine Dinucleotide Oxidized + Octanoyl Coenzyme A (N-C8:0 Coenzyme A) → 3 Proton + 3 Nicotinamide Adenine Dinucleotide - Reduced + 4 Acetyl Coenzyme A + 3 Flavin Adenine Dinucleotide Reduced  (mitochondrion)
   Genes: ACADS or ACADM
   Evidence: PMID 2565344, 3035565
   Note: TDV (9/7/2004) Other enzymes: 1.3.3.6, 4.2.1.74, 4.2.1.17, 1.1.1.35, 1.1.1.211

59. Trans-Oct-2-Enoyl Coenzyme A Reductase (r0633), EC 1.3.1.38
   Nicotinamide Adenine Dinucleotide Phosphate + Octanoyl Coenzyme A (N-C8:0 Coenzyme A) ⇌ Proton + Nicotinamide Adenine Dinucleotide Phosphate - Reduced + (2E)-Octenoyl Coenzyme A  (mitochondrion)
   Genes: PECR or MECR
   Evidence: PMID 12654921

60. (S)-Hydroxyoctanoyl Coenzyme A Hydro-Lyase (r0731), EC 4.2.1.17
   Water + (2E)-Octenoyl Coenzyme A → 3S-Hydroxy-Octanoyl Coenzyme A  (mitochondrion)
   Genes: HADHA and EHHADH and ECHS1
   Evidence: PMID 8012501, 8188243

61. (S)-Hydroxyoctanoyl Coenzyme A:NAD+ Oxidoreductase (r0730), EC 1.1.1.211
   Nicotinamide Adenine Dinucleotide + 3S-Hydroxy-Octanoyl Coenzyme A → Proton + Nicotinamide Adenine Dinucleotide - Reduced + 3-Oxo-Octanoyl Coenzyme A  (mitochondrion)
   Genes: HADHA and EHHADH and HADH
   Evidence: PMID 10231530, 10329704, 1550553, 1651711, 7150615, 8188243, 8687463, 9553139

62. Hexanoyl Coenzyme A:Acetyl Coenzyme A C-Acyltransferase (r0732), EC 2.3.1.16
   Coenzyme A + 3-Oxo-Octanoyl Coenzyme A → Acetyl Coenzyme A + Hexanoyl Coenzyme A (N-C6:0Coenzyme A)  (mitochondrion)
   Genes: (ACAA2 and HADHB) or (HADHB and ACAA1)
   Evidence: PMID 1121274, 1679347, 3194209, 6378901, 8241273

63. Trans-Hex-2-Enoyl Coenzyme A Reductase (r0791), EC 1.3.1.38
   Proton + Nicotinamide Adenine Dinucleotide Phosphate - Reduced + Trans-Hex-2-Enoyl Coenzyme A ⇌ Nicotinamide Adenine Dinucleotide Phosphate + Hexanoyl Coenzyme A (N-C6:0Coenzyme A)  (mitochondrion)
   Genes: PECR or MECR
   Evidence: PMID 12654921

64. Acyl-CoA Oxidase (r1450), EC 1.3.3.6
   Ubiquinone-10 + Hexanoyl Coenzyme A (N-C6:0Coenzyme A) → Ubiquinol-10 + Trans-Hex-2-Enoyl Coenzyme A  (mitochondrion)
   Genes: ACOX3 or ACOX1
   Evidence: PMID 17603022, 1774065, 3597357, 6240978, 7876265

65. (S)-Hydroxyhexanoyl Coenzyme A Hydro-Lyase (r0734), EC 4.2.1.17
   Water + Trans-Hex-2-Enoyl Coenzyme A → 3S-Hydroxy-Hexanoyl Coenzyme A  (mitochondrion)
   Genes: HADHA and EHHADH and ECHS1
   Evidence: PMID 8012501, 8188243

66. (S)-Hydroxyhexanoyl Coenzyme A:NAD+ Oxidoreductase (r0733), EC 1.1.1.35
   Nicotinamide Adenine Dinucleotide + 3S-Hydroxy-Hexanoyl Coenzyme A → Proton + Nicotinamide Adenine Dinucleotide - Reduced + 3-Oxo-Hexanoyl Coenzyme A  (mitochondrion)
   Genes: HADHA and EHHADH and HADH
   Evidence: PMID 10231530, 10329704, 1550553, 1651711, 7150615, 8188243, 8687463, 9553139

67. Acetyl Coenzyme A:Acetyl Coenzyme A C-Acetyltransferase (r0287), EC 2.3.1.16
   Coenzyme A + 3-Oxo-Hexanoyl Coenzyme A → Acetyl Coenzyme A + Butanoyl Coenzyme A  (mitochondrion)
   Genes: (ACAA2 and HADHB) or (HADHB and ACAA1)
   Evidence: PMID 10806397, 1121274, 1679347, 1735445, 1979337, 2048733, 3194209, 6378901, 8241273

68. Facilitated Diffusion (r1401)
   Butanoyl Coenzyme A [mitochondrion] + L-Carnitine [cytosol] ⇌ L-Carnitine [mitochondrion] + Butanoyl Coenzyme A [cytosol]
   Evidence: PMID 14598172, 6361812, 8132483

69. Production of Butyrylcarnitine (C40CPT1)
   L-Carnitine + Butanoyl Coenzyme A ⇌ Coenzyme A + Butyryl Carnitine  (cytosol)
   Genes: CPT1A or CPT1B or CPT1C
   Evidence: PMID 20591710, 18175080

70. Transport of Butyryl Carnitine into the Extra Cellular Space (C4CRNe)
   Butyryl Carnitine [cytosol] → Butyryl Carnitine [extracellular space]
   Note: elevated in SCAD, multiple coA dehydrogenase deficiency, GA-2, ethyl malonic encephalopathy, isobutyryl coa dehydrogenase deficiency, beta keto thiolase deficiency and formimino glutamic aciduria.

71. Formation of Ethylmalonyl Coa (ETHMALCOAc)
   Carbon Dioxide + Butanoyl Coenzyme A → Proton + Ethylmalonyl Coenzyme A  (cytosol)
   Evidence: PMID 500826, 8283379, 22133302, 8725270
   Note: Ethylmalonic acid, adipic acid, and hexanoylglycine are metabolically interrelated and must be considered as one group distinct from the other metabolites for the following reasons. Therefore, the carboxylation of butyryl-CoA is actually the only major mechanism for ethylmalonate synthesis.

72. Formation of Ethylmalonic Acid (ETHMALACc)
   Water + Ethylmalonyl Coenzyme A → Proton + Coenzyme A + Ethylmalonic Acid  (cytosol)
   Evidence: PMID 500826, 8283379, 22133302, 8725270
   Note: Ethylmalonic acid, adipic acid, and hexanoylglycine are metabolically interrelated and must be considered as one group distinct from the other metabolites for the following reasons. Therefore, the carboxylation of butyryl-CoA is actually the only major mechanism for ethylmalonate synthesis.

73. Formation of Methyl-Succinyl Coa (METHSUCCOAc), EC 1.1.1.27
   Ethylmalonyl Coenzyme A → Methyl-Succinyl Coenzyme A  (cytosol)
   Evidence: PMID 8799296, 2094705
   Note: Three new metabolites of medium-chain fatty acid oxidation, 3-, 6- and 7-hydroxyoctanoyl beta-D-glucuronide, were identified in the urine of six infants who were fed a diet enriched in medium-chain triglycerides (MCT). Glucuronides were extracted from the urine by organic solvent extraction with ethyl acetate and by solid-phase extraction on Sep-Pak C18 cartridges. The compounds of interest were also purified from the organic solvent extract by preparative one-dimensional thin-layer chromatography. Cleavage of the glucuronides was achieved by either alkaline hydrolysis or enzymatic hydrolysis 

74. Formation of Methyl-Succinate (METHSUCC)
   Water + Methyl-Succinyl Coenzyme A → Proton + Coenzyme A + Methyl-Succinate  (cytosol)
   Evidence: PMID 8799296, 2094705
   Note: Three new metabolites of medium-chain fatty acid oxidation, 3-, 6- and 7-hydroxyoctanoyl beta-D-glucuronide, were identified in the urine of six infants who were fed a diet enriched in medium-chain triglycerides (MCT). Glucuronides were extracted from the urine by organic solvent extraction with ethyl acetate and by solid-phase extraction on Sep-Pak C18 cartridges. The compounds of interest were also purified from the organic solvent extract by preparative one-dimensional thin-layer chromatography. Cleavage of the glucuronides was achieved by either alkaline hydrolysis or enzymatic hydrolysis 

75. Carnitine Transferase (CLPNDCPT2)
   Coenzyme A + 7Z,10Z,13Z,16Z,19Z-Docosapentaenoylcarnitine ⇌ L-Carnitine + Docosa-7,10,13,16,19-All-Cis-Pentaenoyl Coenzyme A  (mitochondrion)
   Genes: CPT2

76. Enoyl Coenzyme A Hydratase (HMR_3429), EC 4.2.1.17, 1.1.1.35, 1.1.1.211, 1.3.8.7, 1.3.8.8, 1.3.8.9, 2.3.1.16
   10 Water + 10 Nicotinamide Adenine Dinucleotide + 10 Coenzyme A + 5 Flavin Adenine Dinucleotide Oxidized + Docosa-7,10,13,16,19-All-Cis-Pentaenoyl Coenzyme A → 10 Proton + 10 Nicotinamide Adenine Dinucleotide - Reduced + 11 Acetyl Coenzyme A + 5 Flavin Adenine Dinucleotide Reduced  (mitochondrion)
   Genes: ACAA1 or HSD17B10 or ACADVL or HADHA or ACADL or ACADM or ECHS1 or HADHB or HADH or ACAA2 or ACAD9

77. Carnitine O-Aceyltransferase, Mitochondrial (CSNAT2m), EC 2.3.1.7
   Coenzyme A + O-Propanoylcarnitine ⇌ Propanoyl Coenzyme A + L-Carnitine  (mitochondrion)
   Genes: CRAT
   Evidence: PMID 11257506, 3759988

78. Carnitine Transferase (DCSPTN1CPT2), EC 2.7.1.74
   Coenzyme A + 4Z,7Z,10Z,13Z,16Z-Docosapentaenoylcarnitine ⇌ L-Carnitine + (4Z,7Z,10Z,13Z,16Z)-Docosapentaenoyl Coenzyme A  (mitochondrion)
   Genes: CPT2

79. Carnitine Transferase (DLNLCGCPT2)
   Coenzyme A + 8Z,11Z,14Z-Eicosatrienoylcarnitine ⇌ L-Carnitine + Dihomo-Gamma-Linolenyl Coenzyme A  (mitochondrion)
   Genes: CPT2

80. 2, 6 Dimethylheptanoly Coenzyme A Carnitine Transferase (DMHPTCRNCPT2)
   Coenzyme A + 2,6 Dimethylheptanoyl Carnitine ⇌ L-Carnitine + 2,6 Dimethylheptanoyl Coenzyme A  (mitochondrion)
   Evidence: PMID 9819701
   Note: made reversible since Keq ~ 0.6. dmhptcoa is  a special case because its biochemical fate has not be elucidated. NJ

81. Dmnoncrncpt2 (DMNONCRNCPT2)
   Coenzyme A + 4,8-Dimethylnonanoyl Carnitine ⇌ L-Carnitine + 4,8 Dimethylnonanoyl Coenzyme A  (mitochondrion)
   Evidence: PMID 9299016, 9819701

82. Carnitine Transferase (EICOSTETCPT2), EC 4.2.1.17
   Coenzyme A + 8Z,11Z,14Z,17Z-Eicosatetraenoylcarnitine ⇌ L-Carnitine + (8Z,11Z,14Z,17Z)-Eicosatetraenoyl Coenzyme A  (mitochondrion)
   Genes: CPT2

83. Carnitine Transferase (ELAIDCPT2), EC 2.6.1.1
   Coenzyme A + Elaidic carnitine ⇌ L-Carnitine + (2E)-Octadecenoyl Coenzyme A  (mitochondrion)
   Genes: CPT2

84. Carnitine Fatty-Acyl Transferase (HPDCACRNCPT2), EC 4.3.1.8
   Coenzyme A + Heptadecanoylcarnitine ⇌ L-Carnitine + Heptadecanoyl Coenzyme A  (mitochondrion)
   Genes: CPT2
   Evidence: PMID 11274214, 1528846, 1988962

85. Carnitine Transferase (LNELDCCPT2)
   Coenzyme A + 6Z,9Z-Octadecadienoylcarnitine ⇌ L-Carnitine + (6Z,9Z)-Octadecadienoyl Coenzyme A  (mitochondrion)
   Genes: CPT2

86. Carnitine Transferase (LNLCCPT2)
   Coenzyme A + Linoleyl Carnitine ⇌ L-Carnitine + Linoleic Coenzyme A  (mitochondrion)
   Genes: CPT2

87. Carnitine Transferase (LNLNCACPT2)
   Coenzyme A + Alpha-Linolenyl Carnitine ⇌ L-Carnitine + Alpha-Linolenoyl Coenzyme A  (mitochondrion)
   Genes: CPT2

88. Carnitine Transferase (LNLNCGCPT2), EC 2.3.1.21
   Coenzyme A + Gamma-Linolenoylcarnitine ⇌ L-Carnitine + Gamma-Linolenoyl Coenzyme A  (mitochondrion)
   Genes: CPT2

89. Pentadecanoate Transport into the Mitochondria (PTDCACRNCPT2)
   Coenzyme A + Pentadecanoylcarnitine ⇌ L-Carnitine + Pentadecanoyl Coenzyme A  (mitochondrion)
   Genes: CPT2
   Evidence: PMID 11274214, 1528846, 1988962

90. R Group Transport into the Mitochondria (RTOTAL3CRNCPT2), EC 5.1.3.1
   Coenzyme A + R Total 3 Carnitine ⇌ L-Carnitine + R Total 3 Coenzyme A  (mitochondrion)
   Genes: CPT2
   Evidence: PMID 11274214, 1528846, 1988962

91. Carnitine Transferase (STRDNCCPT2), EC 2.4.99.7
   Coenzyme A + 6Z,9Z,12Z,15Z-Octadecatetraenoylcarnitine ⇌ L-Carnitine + Stearidonoyl Coenzyme A  (mitochondrion)
   Genes: CPT2

92. Carnitine Transferase (TETPENT3CPT2)
   Coenzyme A + 9Z,12Z,15Z,18Z,21Z-Tetracosapentaenoylcarnitine ⇌ L-Carnitine + (9Z,12Z,15Z,18Z,21Z)-Tetracosapentaenoyl Coenzyme A  (mitochondrion)
   Genes: CPT2

93. Carnitine Transferase (TETPENT6CPT2)
   Coenzyme A + 6Z,9Z,12Z,15Z,18Z-Tetracosapentaenoylcarnitine ⇌ L-Carnitine + Tetracosa-6,9,12,15,18-All-Cis-Pentaenoyl Coenzyme A  (mitochondrion)
   Genes: CPT2

94. Carnitine Transferase (TETTET6CPT2), EC 3.6.1.15
   Coenzyme A + 9Z,12Z,15Z,18Z-Tetracosatetraenoylcarnitine ⇌ L-Carnitine + (9Z,12Z,15Z,18Z)-Tetracosatetraenoyl Coenzyme A  (mitochondrion)
   Genes: CPT2

95. Carnitine Transferase (TMNDNCCPT2)
   Coenzyme A + 5Z,8Z,11Z,14Z,17Z-Eicosapentaenoylcarnitine ⇌ L-Carnitine + Eicosa-5,8,11,14,17-All-Cis-Pentaenoyl Coenzyme A  (mitochondrion)
   Genes: CPT2

96. Carnitine Transferase (TTDCPT2)
   Coenzyme A + Tetradecenoylcarnitine(5) ⇌ L-Carnitine + Myristoyl Coenzyme A  (mitochondrion)
   Genes: CPT2

97. Octanoyl Coenzyme A:L-Carnitine O-Octanoyltransferase (r0636), EC 2.3.1.137
   Coenzyme A + Octanoyl Carnitine ⇌ L-Carnitine + Octanoyl Coenzyme A (N-C8:0 Coenzyme A)  (mitochondrion)
   Genes: CROT
   Evidence: PMID 1735445, 1988962, 2355017, 6361812, 7892212

98. Active Transport (r1400)
   Propanoyl Coenzyme A [cytosol] + L-Carnitine [mitochondrion] ⇌ Propanoyl Coenzyme A [mitochondrion] + L-Carnitine [cytosol]
   Evidence: PMID 12133002, 4475632, 5810070

99. Carnitine O-Palmitoyltransferase (ADRNCPT1), EC 2.3.1.21
   Adrenoyl Coenzyme A + L-Carnitine ⇌ Coenzyme A + Ocosatetraenoylcarnitine  (cytosol)
   Genes: CPT1B or CPT1B or CPT1B or CPT1C or CPT1A or CPT1B

100. Transport into the Mitochondria (Carnitine) (ADRNCRNt)
   Ocosatetraenoylcarnitine [cytosol] ⇌ Ocosatetraenoylcarnitine [mitochondrion]
   Genes: SLC25A20 or SLC25A20

101. Carnitine Transferase (ARACHCPT1), EC 2.3.1.21
   L-Carnitine + Arachidoyl Coenzyme A ⇌ Coenzyme A + Eicosanoylcarnitine  (cytosol)
   Genes: CPT1B or CPT1A or CPT1B or CPT1B or CPT1B or CPT1C

102. Transport into the Mitochondria (Carnitine) (ARACHCRNt)
   Eicosanoylcarnitine [cytosol] ⇌ Eicosanoylcarnitine [mitochondrion]
   Genes: SLC25A20

103. Production of Palmitoylcarnitine (C160CPT1), EC 2.3.1.21
   L-Carnitine + Palmitoyl Coenzyme A (N-C16:0 Coenzyme A) ⇌ Coenzyme A + L-Palmitoylcarnitine  (cytosol)
   Genes: CPT1C or CPT1B or CPT1A or CPT1B or CPT1B
   Evidence: PMID 1988962

104. C160 Transport into the Mitochondria (C160CRNt)
   L-Palmitoylcarnitine [cytosol] ⇌ L-Palmitoylcarnitine [mitochondrion]
   Genes: SLC25A20
   Evidence: PMID 14598172

105. Production of Palmitoleoylcarnitine (C161CPT1), EC 2.3.1.21
   L-Carnitine + Palmitoleyl Coenzyme A ⇌ Coenzyme A + Palmitoleoyl-Carnitine  (cytosol)
   Genes: CPT1B or CPT1B or CPT1B or CPT1C or CPT1A or CPT1B

106. C161 Transport into the Mitochondria (C161CRNt)
   Palmitoleoyl-Carnitine [cytosol] ⇌ Palmitoleoyl-Carnitine [mitochondrion]
   Genes: SLC25A20

107. Carnitine O-Palmitoyltransferase (C161CPT12), EC 2.3.1.21
   L-Carnitine + Trans-Hexadec-2-Enoyl Coenzyme A ⇌ Coenzyme A + Trans-Hexadec-2-Enoyl Carnitine  (cytosol)
   Genes: CPT1C or CPT1B or CPT1B or CPT1B or CPT1A or CPT1B

108. C161 Transport into the Mitochondria (C161CRN2t)
   Trans-Hexadec-2-Enoyl Carnitine [cytosol] ⇌ Trans-Hexadec-2-Enoyl Carnitine [mitochondrion]
   Genes: SLC25A20

109. Carnitine O-Palmitoyltransferase (HMR_2633), EC 2.3.1.21
   L-Carnitine + 7Z-Hexadecenoyl Coenzyme A ⇌ Coenzyme A + Trans-Hexadec-2-Enoyl Carnitine  (cytosol)
   Genes: CPT1A or CPT1C or CPT1B

110. Production of Stearoylcarnitine (C180CPT1), EC 2.3.1.21
   L-Carnitine + Stearoyl Coenzyme A (N-C18:0 Coenzyme A) ⇌ Coenzyme A + O-Octadecanoyl-R-Carnitine  (cytosol)
   Genes: CPT1B or CPT1B or CPT1C or CPT1B or CPT1A or CPT1B
   Evidence: PMID 1988962
   Note: TV (see C160CRN)

111. C180 Transport into the Mitochondria (C180CRNt)
   O-Octadecanoyl-R-Carnitine [cytosol] ⇌ O-Octadecanoyl-R-Carnitine [mitochondrion]
   Genes: SLC25A20
   Evidence: PMID 14598172

112. Transport of Octadecenoyl Coenzyme A into Mitochondrial Matrix (C181CPT1), EC 2.3.1.21
   L-Carnitine + Octadecenoyl Coenzyme A (N-C18:1 Coenzyme A) ⇌ Coenzyme A + L-Oleoylcarnitine  (cytosol)
   Genes: CPT1C or CPT1B or CPT1A or CPT1B or CPT1B or CPT1B
   Evidence: PMID 1988962

113. C181 Transport into the Mitochondria (C181CRNt)
   L-Oleoylcarnitine [cytosol] ⇌ L-Oleoylcarnitine [mitochondrion]
   Genes: SLC25A20
   Evidence: PMID 14598172

114. Carnitine O-Palmitoyltransferase (HMR_2657), EC 2.3.1.21
   L-Carnitine + 13Z-Octadecenoyl Coenzyme A ⇌ Coenzyme A + L-Oleoylcarnitine  (cytosol)
   Genes: CPT1A or CPT1C or CPT1B

115. Carnitine C20:4 Transferase (C204CPT1), EC 2.3.1.21
   L-Carnitine + Arachidonoyl Coenzyme A ⇌ Coenzyme A + C20:4 Carnitine  (cytosol)
   Genes: CPT1A or CPT1B or CPT1B or CPT1B or CPT1B or CPT1C
   Evidence: PMID 1988962

116. Arachidonic Acid Transport into the Mitochondria (C204CRNt)
   C20:4 Carnitine [cytosol] ⇌ C20:4 Carnitine [mitochondrion]
   Genes: SLC25A20
   Evidence: PMID 14598172
   Note: TDV C20:4 transport

117. Carnitine C22:6 Transferase (C226CPT1), EC 2.3.1.21
   L-Carnitine + Cervonyl Coenzyme A ⇌ Coenzyme A + Docosahexaenoylcarnitine  (cytosol)
   Genes: CPT1C or CPT1B or CPT1A or CPT1B or CPT1B or CPT1B
   Evidence: PMID 1988962

118. C226 Transport into the Mitochondria (C226CRNt)
   Docosahexaenoylcarnitine [cytosol] ⇌ Docosahexaenoylcarnitine [mitochondrion]
   Evidence: PMID 14598172

119. Carnitine O-Palmitoyltransferase (CLPNDCPT1), EC 2.3.1.21
   L-Carnitine + Docosa-7,10,13,16,19-All-Cis-Pentaenoyl Coenzyme A ⇌ Coenzyme A + 7Z,10Z,13Z,16Z,19Z-Docosapentaenoylcarnitine  (cytosol)
   Genes: CPT1B or CPT1B or CPT1B or CPT1C or CPT1A or CPT1B

120. Transport into the Mitochondria (Carnitine) (CLPNDCRNt)
   7Z,10Z,13Z,16Z,19Z-Docosapentaenoylcarnitine [cytosol] ⇌ 7Z,10Z,13Z,16Z,19Z-Docosapentaenoylcarnitine [mitochondrion]
   Genes: SLC25A20

121. Carnitine O-Acetyltransferase (CSNATr), EC 2.3.1.7
   Acetyl Coenzyme A + L-Carnitine ⇌ Coenzyme A + O-Acetylcarnitine  (cytosol)
   Genes: CRAT
   Evidence: PMID 11257506, 7829107

122. Carnitine O-Palmitoyltransferase (DCSPTN1CPT1), EC 2.3.1.21
   L-Carnitine + (4Z,7Z,10Z,13Z,16Z)-Docosapentaenoyl Coenzyme A ⇌ Coenzyme A + 4Z,7Z,10Z,13Z,16Z-Docosapentaenoylcarnitine  (cytosol)
   Genes: CPT1B or CPT1B or CPT1B or CPT1C or CPT1A or CPT1B

123. Transport into the Mitochondria (Carnitine) (DCSPTN1CRNt)
   4Z,7Z,10Z,13Z,16Z-Docosapentaenoylcarnitine [cytosol] ⇌ 4Z,7Z,10Z,13Z,16Z-Docosapentaenoylcarnitine [mitochondrion]
   Genes: SLC25A20

124. Carnitine O-Palmitoyltransferase (DLNLCGCPT1), EC 2.3.1.21
   L-Carnitine + Dihomo-Gamma-Linolenyl Coenzyme A ⇌ Coenzyme A + 8Z,11Z,14Z-Eicosatrienoylcarnitine  (cytosol)
   Genes: CPT1B or CPT1B or CPT1B or CPT1C or CPT1A or CPT1B

125. Transport into the Mitochondria (Carnitine) (DLNLCGCRNt)
   8Z,11Z,14Z-Eicosatrienoylcarnitine [cytosol] ⇌ 8Z,11Z,14Z-Eicosatrienoylcarnitine [mitochondrion]
   Genes: SLC25A20

126. Dmnoncoacrncpt1 (DMNONCOACRNCPT1), EC 1.5.99.2
   L-Carnitine + 4,8 Dimethylnonanoyl Coenzyme A ⇌ Coenzyme A + 4,8-Dimethylnonanoyl Carnitine  (cytosol)
   Evidence: PMID 9299016, 9819701

127. 4, 8 Dimethylnonanoyl Carnitine Transport, Mitochondrial (DMNONCRNt)
   4,8-Dimethylnonanoyl Carnitine [cytosol] ⇌ 4,8-Dimethylnonanoyl Carnitine [mitochondrion]
   Evidence: PMID 9299016, 9819701

128. Carnitine O-Palmitoyltransferase (EICOSTETCPT1), EC 2.3.1.21
   L-Carnitine + (8Z,11Z,14Z,17Z)-Eicosatetraenoyl Coenzyme A ⇌ Coenzyme A + 8Z,11Z,14Z,17Z-Eicosatetraenoylcarnitine  (cytosol)
   Genes: CPT1B or CPT1B or CPT1B or CPT1C or CPT1A or CPT1B

129. Transport of 8Z,11Z,14Z,17Z-Eicosatetraenoylcarnitine, Mitochondrial (EICOSTETCRNt)
   8Z,11Z,14Z,17Z-Eicosatetraenoylcarnitine [cytosol] ⇌ 8Z,11Z,14Z,17Z-Eicosatetraenoylcarnitine [mitochondrion]
   Genes: SLC25A20

130. Carnitine O-Palmitoyltransferase (ELAIDCPT1), EC 2.3.1.21
   L-Carnitine + (2E)-Octadecenoyl Coenzyme A ⇌ Coenzyme A + Elaidic carnitine  (cytosol)
   Genes: CPT1B or CPT1B or CPT1B or CPT1C or CPT1A or CPT1B

131. Transport of (9E)-Octadecenoylcarnitine, Mitochondrial (ELAIDCRNt)
   Elaidic carnitine [cytosol] ⇌ Elaidic carnitine [mitochondrion]
   Genes: SLC25A20

132. Carnitine O-Palmitoyltransferase (HMR_2666), EC 2.3.1.21
   L-Carnitine + 9E-Octadecenoic Acid ⇌ Coenzyme A + Elaidic carnitine  (cytosol)
   Genes: CPT1A or CPT1C or CPT1B

133. Carnitine Fatty-Acyl Transferase (HPDCACRNCPT1), EC 2.3.1.21
   L-Carnitine + Heptadecanoyl Coenzyme A ⇌ Coenzyme A + Heptadecanoylcarnitine  (cytosol)
   Genes: CPT1B or CPT1B or CPT1A or CPT1C or CPT1B
   Evidence: PMID 1988962

134. Heptadecanoate Transport into the Mitochondria (HPDCACRNt)
   Heptadecanoylcarnitine [cytosol] ⇌ Heptadecanoylcarnitine [mitochondrion]
   Genes: SLC25A20
   Evidence: PMID 14598172

135. Carnitine O-Palmitoyltransferase (LNELDCCPT1), EC 2.3.1.21
   L-Carnitine + (6Z,9Z)-Octadecadienoyl Coenzyme A ⇌ Coenzyme A + 6Z,9Z-Octadecadienoylcarnitine  (cytosol)
   Genes: CPT1B or CPT1B or CPT1B or CPT1C or CPT1A or CPT1B

136. Transport into the Mitochondria (Carnitine) (LNELDCCRNt)
   6Z,9Z-Octadecadienoylcarnitine [cytosol] ⇌ 6Z,9Z-Octadecadienoylcarnitine [mitochondrion]
   Genes: SLC25A20

137. Carnitine O-Palmitoyltransferase (LNLCCPT1), EC 2.3.1.21
   L-Carnitine + Linoleic Coenzyme A ⇌ Coenzyme A + Linoleyl Carnitine  (cytosol)
   Genes: CPT1B or CPT1B or CPT1B or CPT1C or CPT1A or CPT1B

138. Transport into the Mitochondria (Carnitine) (LNLCCRNt)
   Linoleyl Carnitine [cytosol] ⇌ Linoleyl Carnitine [mitochondrion]
   Genes: SLC25A20

139. Carnitine O-Palmitoyltransferase (LNLNCACPT1), EC 2.3.1.21
   L-Carnitine + Alpha-Linolenoyl Coenzyme A ⇌ Coenzyme A + Alpha-Linolenyl Carnitine  (cytosol)
   Genes: CPT1B or CPT1B or CPT1B or CPT1C or CPT1A or CPT1B

140. Transport into the Mitochondria (Carnitine) (LNLNCACRNt)
   Alpha-Linolenyl Carnitine [cytosol] ⇌ Alpha-Linolenyl Carnitine [mitochondrion]
   Genes: SLC25A20

141. Carnitine O-Palmitoyltransferase (LNLNCGCPT1), EC 2.3.1.21
   L-Carnitine + Gamma-Linolenoyl Coenzyme A ⇌ Coenzyme A + Gamma-Linolenoylcarnitine  (cytosol)
   Genes: CPT1B or CPT1B or CPT1B or CPT1C or CPT1A or CPT1B